MNXR103538: RE1711

Reaction: (5-hydroxyindol-3-yl)acetaldehyde (MNXM1057) + NADH (MNXM10) + H(+) (MNXM1) = 5-Hydroxytryptophol (MNXM8173) + NAD(+) (MNXM8)
Mass and charge balanced.
Compounds:
- (5-hydroxyindol-3-yl)acetaldehyde (MNXM1057; chebi:50157), C10H9NO2, charge 0, SMILES O=CCC1=CNC2=CC=C(O)C=C12
- NADH (MNXM10; chebi:57945), C21H27N7O14P2, charge -2, SMILES NC(=O)C1=CN([C@@H]2O[C@H](COP(=O)([O-])OP(=O)([O-])OC[C@H]3O[C@@H](N4C=NC5=C4N=CN=C5N)[C@H](O)[C@@H]3O)[C@@H](O)[C@H]2O)C=CC1
- H(+) (MNXM1; mnx:PROTON), H, charge 1, SMILES [H+]
- 5-Hydroxytryptophol (MNXM8173; chebi:89825), C10H11NO2, charge 0, SMILES OCCC1=CNC2=CC=C(O)C=C12
- NAD(+) (MNXM8; chebi:57540), C21H26N7O14P2, charge -1, SMILES NC(=O)C1=CC=C[N+]([C@@H]2O[C@H](COP(=O)([O-])OP(=O)([O-])OC[C@H]3O[C@@H](N4C=NC5=C4N=CN=C5N)[C@H](O)[C@@H]3O)[C@@H](O)[C@H]2O)=C1
EC numbers: 1.1.1.1 (alcohol dehydrogenase)

The same reaction in each source database:
- BiGG RE1711C_2 (RE1711): H+ + Nicotinamide adenine dinucleotide - reduced + 5-Hydroxyindoleacetaldehyde = Nicotinamide adenine dinucleotide + 5-hydroxytryptophol
- MetaCyc RXN-10781 (5-hydroxytryptophol dehydrogenase): 5-hydroxytryptophol + NAD+ <= 5-hydroxyindole acetaldehyde + NADH + H+
- ModelSEED rxn21117 (5-hydroxyindole acetaldehyde reductase; 5-hydroxytryptophol dehydrogenase; RXN-10781.c): NADH + H+ + 5-Hydroxyindoleacetaldehyde = NAD + 1H-indole-3-ethanol, 5-hydroxy-
- ModelSEED rxn38309 (5-hydroxyindole acetaldehyde reductase; 5-hydroxytryptophol dehydrogenase; RXN-10781.d): NADH + H+ + 5-Hydroxyindoleacetaldehyde = NAD + 1H-indole-3-ethanol, 5-hydroxy-
- ModelSEED rxn38310 (5-hydroxyindole acetaldehyde reductase; 5-hydroxytryptophol dehydrogenase; RXN-10781.e): NADH + H+ + 5-Hydroxyindoleacetaldehyde = NAD + 1H-indole-3-ethanol, 5-hydroxy-
- ModelSEED rxn38311 (5-hydroxyindole acetaldehyde reductase; 5-hydroxytryptophol dehydrogenase; RXN-10781.m): NADH + H+ + 5-Hydroxyindoleacetaldehyde = NAD + 1H-indole-3-ethanol, 5-hydroxy-
- ModelSEED rxn38312 (5-hydroxyindole acetaldehyde reductase; 5-hydroxytryptophol dehydrogenase; RXN-10781.n): NADH + H+ + 5-Hydroxyindoleacetaldehyde = NAD + 1H-indole-3-ethanol, 5-hydroxy-
